TCA cycle IV (2-oxoglutarate decarboxylase)

Source: MetaCyc pathway diagram

Identifier: P105-PWY

Processes:
1. D-threo-isocitrate <=> glyoxylate + succinate
   catalysed by: Icl (needs or is activated by Mg2+, Mn2+) (inhibited by 3-nitropropanoate, 3-bromopyruvate, (S)-malate, itaconate, itaconic anhydride, oxalate); Icl; AceA (needs or is activated by Mg2+) (inhibited by succinate, Ca2+, allicin, oxalate, 2-hydroxymalonate, chloride, itaconate, 2-oxoglutarate, malonate, Hg2+, methylmalonate, 5,5'-dithio-bis-2-nitrobenzoate, phosphoenolpyruvate, glycolate, 3-nitropropanoate, 3-phospho-D-glycerate, iodoacetate, cis-aconitate)
2. glyoxylate + H2O + acetyl-CoA => H+ + (S)-malate + coenzyme A
   catalysed by: GlcB [plasma membrane] (needs or is activated by Mn2+ [plasma membrane], Mg2+ [plasma membrane]) (inhibited by phosphoenolpyruvate [plasma membrane], oxalate [plasma membrane], (S)-malate [plasma membrane], 3-bromopyruvate [plasma membrane]); MLS; GlcB (needs or is activated by Mg2+) (inhibited by pyruvate, oxalate, glycolate); malate synthase; malate/β-methylmalate synthase; YNL117W; AceB (needs or is activated by Mg2+) (inhibited by pyruvate, oxalate); YIR031C; GlcB [plasma membrane]
3. (S)-malate + NAD+ <=> H+ + oxaloacetate + NADH
   catalysed by: malate dehydrogenase (NAD) [chloroplast]; malate dehydrogenase; mitochondrial malate dehydrogenase [mitochondrial matrix]; Mdh; cytosolic malate dehydrogenase; malate dehydrogenase (NAD); malate dehydrogenase [mitochondrion]
4. H2O + acetyl-CoA + oxaloacetate => coenzyme A + H+ + citrate
   catalysed by: CitZ; AarA; PrpC; GltA (needs or is activated by K+, acetyl-CoA) (inhibited by 2-oxoglutarate, carboxymethyl-CoA, ATP, propanoyl-CoA, NAD+, NADH, oxaloacetate); citrate synthase (mitochondrial) [mitochondrion]; GltA; citrate synthase; YPR001W
5. citrate <=> H2O + cis-aconitate
   catalysed by: aconitase; Acn; mitochondrial aconitate hydratase [mitochondrial matrix]; AcnB; IRP1; YLR304C; AcnA
6. H2O + cis-aconitate <=> D-threo-isocitrate
   catalysed by: YLR304C; aconitase; IRP1; Acn; mitochondrial aconitate hydratase [mitochondrial matrix]; AcnA; AcnB
7. D-threo-isocitrate + NADP+ <=> NADPH + 2-oxoglutarate + CO2
   catalysed by: Idh (needs or is activated by NADPH) (inhibited by oxaloacetate); NADP-dependent isocitrate dehydrogenase (inhibited by 2-oxoglutarate); Icd; Rv3339c; NADP+-dependent isocitrate dehydrogenase; Icd (needs or is activated by Mn2+) (inhibited by glyoxylate, phosphoenolpyruvate, oxaloacetate, 3-oxalomalate, phenylglyoxal); IDP; mitochondrial NADP(+)-dependent isocitrate dehydrogenase
8. 2-oxoglutarate + H+ => CO2 + succinate semialdehyde
   catalysed by: 2-oxoglutarate decarboxylase; MenD
9. NADP+ + succinate semialdehyde + H2O => 2 H+ + succinate + NADPH
   catalysed by: Sad; GabD; GabD (inhibited by 3-methylbenzaldehyde); succinate-semialdehyde dehydrogenase; Rv0234c (needs or is activated by Mg2+)
10. an electron-transfer quinone + succinate => fumarate + an electron-transfer quinol
   catalysed by: SDH (succinate dehydrogenase membrane anchor subunit, succinate dehydrogenase flavoprotein, succinate dehydrogenase cytochrome b, succinate dehydrogenase iron-sulfur protein subunit); succinate dehydrogenase complex (complex II subunit 2, complex II subunit 7, complex II subunit 3, complex II subunit 4, complex II subunit 8, complex II subunit 1, complex II subunit 6, complex II subunit 5) (needs or is activated by UQH2 [mitochondrial membrane part], ATP [mitochondrial membrane part]) (inhibited by thenoyl trifluoro acetone [mitochondrial membrane part], oxaloacetate [mitochondrial membrane part]); SdhA [membrane]
11. H2O + fumarate <=> (S)-malate
   catalysed by: FumB (inhibited by superoxide); fumarate hydratase; FumC (inhibited by citrate, tungstate); FumD; FumE; FumA (needs or is activated by a [4Fe-4S] iron-sulfur cluster) (inhibited by Cd2+, 2-hydroxy-3-nitropropionate, Hg2+, Zn2+, Ag+, superoxide); FumC; fumarase; fumarase (inhibited by NAD+ [mitochondrial matrix], ATP [mitochondrial matrix], meso-tartrate [mitochondrial matrix])
